baicalein metabolism

Organisms with evidence: Scutellaria baicalensis, Scutellaria viscidula
Source: PlantCyc 17.0

Reaction steps:
1. chrysin + NADPH + dioxygen + H+ => baicalein + NADP+ + H2O (EC 1.14.13; RXN-14237)
   no enzyme is linked to this step in the database
2. UDP-α-D-glucuronate + baicalein => H+ + UDP + baicalin (EC 2.4.1.253; RXN-11755)
   enzyme: baicalein 7-O-glucuronosyltransferase [Scutellaria baicalensis], gene not recorded; evidence: PMID 10724177. Note: baicalein 7-O-glucuronosyltransferase catalyzes the transfer of glucuronic acid from UDP-D-glucuronate to the 7-OH of baicalein. The UBGAT gene of Scutellaria baicalensis was purified from cultured cells 95-fold to apparent homogeneity and found to be a homodimeric enzyme. The enzyme was specific to UDP-D-glucuronate as a sugar donor and flavones with substitution ortho- to the 7-OH group such its baicalein (6-OH), scutellarein (6-OH) and wogonin (8-OMe).
   follows step 3
3. baicalin + H2O => baicalein + D-glucopyranuronate (EC 3.2.1.167; RXN-11760)
   enzyme: baicalin-β-D-glucuronidase [Scutellaria baicalensis], encoded by G-12251; evidence: PMID 10858442. Note: Baicalin-β-D-glucuronidase has been purified from Scutellaria baicalensis 650-fold to homogeneity and found to be a homotetramer. The enzyme was most active with flavone 7-O-β-D-glucuronides, and had K m values of 9 μM, 10 μM, 30 μM and 40 μM for luteolin 3'-O-β-D-glucuronide, baicalin, wogonin 7-O-β-D-glucoronide and oroxylin A 7-O-β-D-glucuronide, respectively. However, the enzyme had more than 20-fold higher activity for baicalein 7-O-β-D-glucuronides than for luteolin 3'-O-β-D-glucuronide. The SGUS gene encoding the enzyme has been cloned from Scutellaria baicalensis and expressed in an E. coli host.
   enzyme: baicalin β-D-glucuronidase [Scutellaria viscidula], gene not recorded; inhibited by Fe3+. Note: The enzyme hydrolyzing baicalin to yield baicalein has been purified to homogeneity from roots of Scutellaria viscidula. The enzyme was specific for baicalin and only marginally accepted the artificial substrate p-nitrophenyl-β-D-glucuronide.
4. UDP-α-D-glucose + baicalein => baicalein 7-O-β-D-glucoside + UDP + H+ (EC 2.4.1; RXN-14238)
   enzyme: baicalein 7-O-glucosyltransferase [Scutellaria baicalensis], encoded by ufgt; evidence: PMID 10872235. Note: The cDNA encoding baicalein 7-O-glucosyltransferase (UBGT) was identified from the cDNA library of wounded hairy roots from Scutellaria baicalensis using the sequence of a flavonoid 3-O-glucosyltransferase from grape as a probe. The cDNA was cloned, expressed in Escherichia coli and partially purified. The partially purified enzyme was used to determine catalytic properties. The UBGT utilized only UDP-α-D-glucose as sugar donor but accepted baicalein, wogonin, apigenin, scutellarein and kaempferol as substrates and catalyzed their glucosylation to the corresponding 7-O-glucosides. The expression of the UBGT gene was rapidly induced under stress such as wounding and salicylate treatment.
   follows step 1

Genes (2): G-12251, ufgt

Identifier: PWY-7212
Pathway class: Flavone Biosynthesis
Linked pathways: baicalin -> baicalein degradation (hydrogen peroxide detoxification); chrysin -> chrysin biosynthesis
Expected taxonomic range: Viridiplantae
References: PMID 20708926, 7312987, 1313232, 9066718, 8390669, 23339711, 10724177, 8593473, 10872235, 10858442

Summary:
Scutellaria baicalensis (Baikal skullcap), a species of the Lamiacea family, belongs to the 50 most important medicinal herbs used in traditional Chinese medicine. Especially the roots of this plant are rich on flavones which are characteristic tracer compounds in Scutellaria plants. The flavone aglycones and glucuronides baicalin, baicalein, wogonin 7-O-β-D-glucuronate and wogonin (see wogonin metabolism) are the most extensively studied flavones from Scutellaria and have shown interesting pharmacological properties [PMID 20708926]. Baicalein is more effective than baicalin and has demonstrated antibacterial [PMID 7312987], antiviral [PMID 1313232] and anticancer [PMID 9066718] properties. In addition baicalein was shown to stimulate the chloride secretion in marine vertebrates [PMID 8390669] and activates transcription factors involved in signaling pathways [PMID 23339711]. The metabolism of baicalein comprises 7-O-glucurosylation [PMID 10724177], deglucuronidation, [PMID 8593473], [PMID 10858442] and 7-O-glucosylation [PMID 10872235] reactions. Notably, the baicalin glucurosidase will generate more baicalein, which is usually present in Scutellaria at much lower concentrations than baicalin and might be a first plant defense response to deter pathogens [PMID 20708926]. Moreover, it appears that the baicalin glucurosidase reaction is involved in a novel hydrogen peroxide detoxification pathway (see baicalein degradation (hydrogen peroxide detoxification)).
